One subsystem of Pseudomonas aeruginosa UCBPP-PA14 (BioModels MODEL2106110001), a genome-scale metabolic model of Pseudomonas aeruginosa UCBPP-PA14: 5 reactions and 5 genes.

- L-Alanine + H+ + Pimeloyl-CoA → CoA + CO2 + 8-Amino-7-oxononanoate in the cytosol. 8-amino-7-oxononanoate synthase (EC 2.3.1.47), encoded by bioF.
- S-Adenosyl-L-methionine + 8-Amino-7-oxononanoate ⇌ 7-8-Diaminononanoate + S-Adenosyl-4-methylthio-2-oxobutanoate in the cytosol. Adenosylmethionine-8-amino-7-oxononanoate transaminase (EC 2.6.1.62), encoded by bioA.
- ATP + CO2 + 7-8-Diaminononanoate → ADP + Phosphate + 3 H+ + Dethiobiotin in the cytosol. Dethiobiotin synthase (EC 6.3.3.3), encoded by bioD.
- 2 S + Dethiobiotin ⇌ BIOT + H2S in the cytosol. Biotin synthase (EC 2.8.1.6), encoded by bioB. *ASB 03/27/14 - tentative subsystem assignment
- ATP + BIOT → PPi + Biotinyl-5-AMP in the cytosol. Biotin acetyl CoA carboxylase ligase (EC 6.2.1.11, 6.3.4.10, 6.3.4.11, 6.3.4.15, 6.3.4.9), encoded by birA.

Subsystem: Biotin metabolism